IGFBP5 (cpd27267) in ModelSEED biochemistry

Synonyms: an insulin-like growth factor-binding protein 5

MetaCyc IGFBP5

Consumed in:
- IGFBP5 <=> 2 Peptides (rxn22054, EC 3.4.24.79)
- H2O + IGFBP5 <=> 2 Peptides-holder (rxn46848, EC 3.4.24.79)